Organism: Pseudomonas aeruginosa PAO1
Source: PAMDB

## Proteins
probable acyl-CoA thiolase (PA4785); probable acyl-CoA thiolase (PA3589); Acetyl-CoA acetyltransferase (atoB, PA2001); probable acyl-CoA thiolase (PA1736); hypothetical protein (PA1016); probable enoyl-CoA hydratase/isomerase (PA0744); probable enoyl-CoA hydratase/isomerase (PA1021); probable enoyl-CoA hydratase/isomerase (PA2767); probable enoyl-CoA hydratase/isomerase (PA4330); probable enoyl-CoA hydratase/isomerase (PA4980); Acetate kinase (ackA, PA0836); Phosphate acetyltransferase (pta, PA0835)

## Metabolites
NADP+; NADPH; H+; phosphate; ATP; ADP; acetyl+phosphate; acetate; butanoyl-CoA; n-butanoate; (R)-3-hydroxybutanoyl-CoA; H2O; crotonyl-CoA; acetyl-CoA; acetoacetyl-CoA; coenzyme+A

Pathway: acetyl-CoA fermentation to butyrate II (PWY-5676)